Regulated entity: MSTN
Type: protein
Organism: Homo sapiens
Identifier: O14793
Protein name: Growth/differentiation factor 8

Curated causal relations that act on it:
- CEBPD (CCAAT/enhancer-binding protein delta) increases the expression of MSTN by transcriptional regulation (indirect).
  Evidence (PMID 24011072; Mus musculus): To identify whether p-Stat3 acts through C/EBPδ to stimulate myostatin, we knocked down C/EBPδ using siRNA. In this case, the IL-6-induced increase in myostatin expression was blocked when C/EBPδwas suppressed even though p-Stat3 was increased
- TDGF1 (Protein Cripto) down-regulates MSTN (indirect).
  Evidence (PMID 23129614; Homo sapiens): We provide evidence that cripto modulates myogenic cell determination and promotes proliferation by antagonizing the tgf-beta ligand myostatin.
- FST (Follistatin) down-regulates the activity of MSTN by binding.
  Evidence (PMID 24627466; Mus musculus): Follistatin (FST) is a member of the tissue growth factor beta family and is a secreted glycoprotein that antagonizes many members of the family, including activin A, growth differentiation factor 11, and myostatin. FST315-deltaHBS-Fc induced improvements in muscle repair after injury/atrophy by modulating the early inflammatory phase allowing for increased macrophage density, and Pax7-positive cells leading to an accelerated restoration of myofibers and muscle function.
  Evidence (PMID 11459935; Mus musculus): Binding of myostatin to Act RIIB could be inhibited by the activin-binding protein follistatin and, at higher concentrations, by the myostatin propeptide. T
- FSTL3 (Follistatin-related protein 3) down-regulates MSTN by binding.
  Evidence (PMID 23038772; Homo sapiens, myoblast, satellite cell, muscle, skeletal muscle): Fstl3 inhibits myostatin via its n-terminal domain.
- PPARGC1A (Peroxisome proliferator-activated receptor gamma coactivator 1-alpha) represses the expression of MSTN by transcriptional regulation.
  Evidence (PMID 23217713; Mus musculus): PGC-1 alpha specifically induces IGF1 and represses myostatin, and expression of PGC-1a 4 in vitro and in vivo induces robust skeletal muscle hypertrophy